MNXR114777: 4'-O-methylnorbelladine,NADPH---hemoprotein reductase:oxygen oxidoreductase (noroxomaritidine-forming)

Reaction: (10bR,4aS)-noroxomaritidine + [Oxidized NADPH---hemoprotein reductase] + 2 H2O = 4'-O-methylnorbelladine + [Reduced NADPH---hemoprotein reductase] + O2
Not balanced or not checked.
EC numbers: 1.14.19.50 (noroxomaritidine synthase)

The same reaction in each source database:
- KEGG R11482 (4'-O-methylnorbelladine,NADPH---hemoprotein reductase:oxygen oxidoreductase (noroxomaritidine-forming)): 4'-O-Methylnorbelladine + [Reduced NADPH---hemoprotein reductase] + Oxygen <=> (4aS,10bR)-Noroxomaritidine + [Oxidized NADPH---hemoprotein reductase] + 2 H2O
